L-threonine biosynthesis in Aeropyrum pernix (strain ATCC 700893 / DSM 11879 / JCM 9820 / NBRC 100138 / K1)

Class: Amino-acid biosynthesis

Sub-pathway: L-threonine from L-aspartate
Step 4 of 5: Homoserine kinase, gene thrB (APE_2067.1), UniProt Q9YA72, EC 2.7.1.39
  L-homoserine + ATP = O-phospho-L-homoserine + ADP + H(+) [RHEA:13985]
  Location: Cytoplasm
  Evidence for the pathway: by sequence model
